Distribution of target proteins of icariin within the “Alzheimer’s disease pathway”
Computer-aided identification of protein targets of four polyphenols in Alzheimer’s disease (AD) and validation in a mouse AD model. Chaoyun Li, et al. J Biomed Res. 2019;33(2):101-112. PMC6477175, Fig.2

Possible Homo sapiens genes, matched automatically to the figure's text: GRIN2D, PSENEN, GRIN2C, SNCA, EIF2AK3, APP, ATF7, NRF1, APOE, GRIN3A, GRIN3B, BACE1, GRIN2A, GRIN2B, FES, NMUR1, IDE, IL1A, IL1B, LBP, LPL, NLRP1, MME, PLCB3, GRIN1, CYCS, FADD, PLCD4, PLCZ1, HSD17B10, PLCE1, PLCB2, PLCD3, PLCB1, CASP3, PLCD1, BID, KRIT1, PLCB4, PLCG1, PLCG2, BAD
